Organism: Escherichia coli O8 (strain IAI1)

Sub-pathway: L-valine from pyruvate
Step 2 of 4: Ketol-acid reductoisomerase (NADP(+)), gene ilvC (ECIAI1_3961), UniProt B7M5C2, EC 1.1.1.86
  (2R)-2,3-dihydroxy-3-methylbutanoate + NADP(+) = (2S)-2-acetolactate + NADPH + H(+) [RHEA:22068]
  (2R,3R)-2,3-dihydroxy-3-methylpentanoate + NADP(+) = (S)-2-ethyl-2-hydroxy-3-oxobutanoate + NADPH + H(+) [RHEA:13493]
  Cofactors: Mg(2+)
  Evidence for the pathway: by sequence model
Step 3 of 4: Dihydroxy-acid dehydratase, gene ilvD (ECIAI1_3958), UniProt B7M5B9, EC 4.2.1.9
  (2R)-2,3-dihydroxy-3-methylbutanoate => 3-methyl-2-oxobutanoate + H2O [RHEA:24809]
  (2R,3R)-2,3-dihydroxy-3-methylpentanoate => (S)-3-methyl-2-oxopentanoate + H2O [RHEA:27694]
  Cofactors: [2Fe-2S] cluster, Mg(2+)
  Function: Functions in the biosynthesis of branched-chain amino acids. Catalyzes the dehydration of (2R,3R)-2,3-dihydroxy-3-methylpentanoate (2,3-dihydroxy-3-methylvalerate) into 2-oxo-3-methylpentanoate (2-oxo-3-methylvalerate) and of (2R)-2,3-dihydroxy-3-methylbutanoate (2,3-dihydroxyisovalerate) into 2-oxo-3-methylbutanoate (2-oxoisovalerate), the penultimate precursor to L-isoleucine and L-valine, respectively.
  Evidence for the pathway: by sequence model

Pathway: L-valine biosynthesis (amino-acid biosynthesis) in Escherichia coli O8 (strain IAI1).
